Relations of Homo sapiens (24R,25R)-3alpha,7alpha,24-trihydroxy-5beta-cholestan-26-oyl-CoA(4-) in HumanCyc, through Pathway Commons
Pathway Commons derived these pairs by rule from the database's reactions. Any PMIDs belong to those reactions, and may not test the pair.

(24R,25R)-3alpha,7alpha,24-trihydroxy-5beta-cholestan-26-oyl-CoA(4-) is produced from (24E)-3alpha,7alpha-dihydroxy-5beta-cholest-24-en-26-oyl-CoA(4-).
(24R,25R)-3alpha,7alpha,24-trihydroxy-5beta-cholestan-26-oyl-CoA(4-) is used to produce 3alpha,7alpha-dihydroxy-24-oxo-5beta-cholestan-26-oyl-CoA(4-).